# SF3b complex
Organism: Homo sapiens
Source: HGNC, mainclass

Members (7):
PHF5A, SF3B1, SF3B2, SF3B3, SF3B4, SF3B5, SF3B6